Organism: Homo sapiens
Source: UniProt tissue, tissue

Members (5):
KRT71, KRT72, KRT73, KRT74, KRT75

Category: Hair follicles from scalp